Pathway figure: The Biosynthetic Machinery for Stravidins, Biotin Antimetabolites
Paper: Discovery of the Biosynthetic Machinery for Stravidins, Biotin Antimetabolites. Rana Montaser, et al. ACS Chem Biol. ;15(5):1134-1140. PMC7230017, F2

Caption: Gene cluster responsible for stravidin production and the proposed biosynthetic pathway. (A) ORFs in BGC_Others_61 producing 5 and 6 and their putative functions (color coordinated with the legend). Two streptavidin genes (yellow) are found in close proximity to the BGC. (B) Proposed biosynthetic pathway for 5 and 6, shown as enzymatic reactions catalyzed by putative proteins from BGC_Others_61 (color coordinated with ORFs shown in panel (A); 2-MCM, 2-(4-methyl cyclohexa-2,5-dien-1-amine) malate; PDX, prephenate decarboxylase).
